Target: NPC1
Organism: Homo sapiens
Identifier: O15118
Protein name: NPC intracellular cholesterol transporter 1

Regulation collected from pathway and interaction resources:
- AR (Androgen receptor) regulates transcription of NPC1 [HTRIdb; PMID 20610535]
- CREB1 (Cyclic AMP-responsive element-binding protein 1) induces transcription of NPC1 [ExTRI, NTNU.Curated, RegNetwork, TRED, DoRothEA confidence D; PMID 12554781]
- CTCF (Transcriptional repressor CTCF) represses transcription of NPC1 [ORegAnno, PAZAR, DoRothEA confidence A; PMID 22951020]
- FOXO1 (Forkhead box protein O1) induces transcription of NPC1 [TFactS; PMID 16492665]
- FOXP3 (Forkhead box protein P3) regulates transcription of NPC1 [HTRIdb; PMID 20554955]
- SREBF1 (Sterol regulatory element-binding protein 1) induces transcription of NPC1 [ExTRI, NTNU.Curated, ReMap, TFactS, DoRothEA confidence A; PMID 18272928]
- SREBF2 (Sterol regulatory element-binding protein 2) induces transcription of NPC1 [ExTRI, GEREDB, NTNU.Curated, TFactS, DoRothEA confidence D; PMID 18272928]
- hsa-miR-33a-5p targets the mRNA of NPC1 [miRTarBase; PMID 20466885, 23547260]
- Binding partners, no direction known: NPC2 [HINT, IntAct; PMID 20674861, 27238017, 27551080, 32544384]

Intercellular roles and location: cell surface, extracellular, intracellular, plasma membrane transmembrane, receptor, transmembrane